Ligand: GSK-3 inhibitor IX
Type: synthetic organic

Targets:
cyclin dependent kinase 1 [CDK1] (inhibitor, inhibition; pIC50 6.5; human; PMID 14761195, 14700633)
cyclin dependent kinase 5 [CDK5] (inhibitor, inhibition; pIC50 7.1; human; PMID 14761195, 14700633)
glycogen synthase kinase 3 alpha (inhibitor, inhibition; pIC50 8.3; pig; PMID 14761195, 14700633)
glycogen synthase kinase 3 beta (inhibitor, inhibition; pIC50 8.3; pig; PMID 14761195, 14700633)